Organism: Anaeromyxobacter dehalogenans (strain ATCC BAA-258 / DSM 21875 / 2CP-1)

Sub-pathway: L-seryl-tRNA(Sec) from L-serine and tRNA(Sec)
Step 1 of 1: Serine--tRNA ligase, gene serS (A2cp1_3994), UniProt B8J8M9, EC 6.1.1.11
  tRNA(Ser) + L-serine + ATP = L-seryl-tRNA(Ser) + AMP + diphosphate + H(+) [RHEA:12292]
  tRNA(Sec) + L-serine + ATP = L-seryl-tRNA(Sec) + AMP + diphosphate + H(+) [RHEA:42580]
  Location: Cytoplasm
  Function: Catalyzes the attachment of serine to tRNA(Ser). Is also able to aminoacylate tRNA(Sec) with serine, to form the misacylated tRNA L-seryl-tRNA(Sec), which will be further converted into selenocysteinyl-tRNA(Sec).
  Evidence for the pathway: by sequence model

Pathway: selenocysteinyl-tRNA(Sec) biosynthesis (aminoacyl-trna biosynthesis) in Anaeromyxobacter dehalogenans (strain ATCC BAA-258 / DSM 21875 / 2CP-1).
